butylidenephthalide
Rattus norvegicus, Comparative Toxicogenomics Database, MeSH C026105

Butylidenephthalide results in decreased expression of protein:
- Ccnd1, Ccne1, Cdk2, Cdk4, Cdk6, Cdkn1a, Mki67 (PMID 16987298)

Butylidenephthalide results in increased expression of protein:
- Aifm1, Bax, Cdkn1b (PMID 16987298)

Butylidenephthalide results in increased cleavage of protein:
- Casp3, Casp8, Casp9 (PMID 16987298)

Butylidenephthalide results in decreased phosphorylation of protein:
- Rb1 (PMID 16987298)

Effects on cell and tissue processes:
- butylidenephthalide results in decreased cell population proliferation, in Cell Line, Tumor (PMID 16987298)
- butylidenephthalide affects G0 to G1 transition, in Cell Line, Tumor (PMID 16987298)
- butylidenephthalide results in increased positive regulation of apoptotic process, in Cell Line, Tumor (PMID 16987298)
- butylidenephthalide results in increased regulation of mitotic cell cycle, in Cell Line, Tumor (PMID 16987298)
